Target: PCDHGA11
Organism: Homo sapiens
Identifier: Q9Y5H2
Protein name: Protocadherin gamma-A11

Regulation collected from pathway and interaction resources:
1. PCDHGA11 (Protocadherin gamma-A11) acts on PCDHGA11 [CellChatDB; PMID 32694982, 35253643]
2. PCDHA10 (Protocadherin alpha-10) activates PCDHGA11 [SIGNOR; PMID 16697637]
3. PCDHA2 (Protocadherin alpha-2) activates PCDHGA11 [SIGNOR; PMID 16697637]
4. AR (Androgen receptor) regulates transcription of PCDHGA11 [HTRIdb; PMID 20610535]

Intercellular roles and location: adhesion, cell adhesion, cell surface, cell surface ligand, intracellular, plasma membrane, plasma membrane transmembrane, receptor, transmembrane